Enzyme: BMX (BMX non-receptor tyrosine kinase)
Organism: Homo sapiens
Source: iPTMnet

Substrates (phosphorylation sites) (3):
- BMX (BMX non-receptor tyrosine kinase): Y216 (UniProt); Y224 (UniProt); Y566 (UniProt); PMID 12573241, 10688651
- PTK2 (protein tyrosine kinase 2): Y577 (SIGNOR); PMID 23716717
- RUFY1 (RUN and FYVE domain containing 1): Y389 (neXtProt); Y400 (neXtProt); PMID 11877430
